E3 ubiquitin ligase: SIAH1 (siah E3 ubiquitin protein ligase 1)
Species: Homo sapiens
Database: UbiBrowser, known E3 ligase substrates
Description: E3 family: RING

Substrates (39):
- MYB (MYB proto-oncogene, transcription factor): Ubiquitinated; mediated by SIAH1 and leading to its subsequent proteasomal degradation (Probable)
- KLF10 (KLF transcription factor 10): Co-expression of SIAH1 results in proteasomal degradation of TIEG1 but not of the related factor TIEG2; PMID 12072443
- TNK2 (tyrosine kinase non receptor 2): PMID 23208506
- AKT3 (AKT serine/threonine kinase 3): Here we show Siah1 as an ubiquitin ligase that preferentially interacts with Akt3 and facilitates ubiquitination and degradation of Akt3; PMID 31471318
- FLT3 (fms related receptor tyrosine kinase 3): PMID 20508617
- CTNNB1 (catenin beta 1): Moreover, ES uses a pathway independent of the Siah1 protein in targeting beta-catenin for proteasome-mediated degradation; PMID 12147676
- RBBP8 (RB binding protein 8, endonuclease): Our results suggest that p21(Waf-1/Cip-1) induction by SIAH-1 could not be mediated by CtIP degradation; PMID 14654780
- HIF1AN (hypoxia inducible factor 1 subunit alpha inhibitor): Immunoprecipitation assay and ubiquitination assay revealed that Siah-1 interacted with, and ubiquitinated FIH; PMID 18280659
- TERF2 (telomeric repeat binding factor 2): PMID 21057505
- NUMB (NUMB endocytic adaptor protein): Seven-in-absentia homologue 1 (Siah1) is an E3 ubiquitin ligase that regulates the ubiquitination and proteasome-dependent degradation of a number of proteins; PMID 18213731
- PML (PML nuclear body scaffold): Ubiquitinated; mediated by SIAH1 or SIAH2 and leading to its subsequent proteasomal degradation
- EGLN2 (egl-9 family hypoxia inducible factor 2): PMID 17047048
- SYP (synaptophysin): Ubiquitinated; mediated by SIAH1 or SIAH2 and leading to its subsequent proteasomal degradation (By similarity)
- CACYBP (calcyclin binding protein): PMID 20181957
- STAR (steroidogenic acute regulatory protein): PMID 22199232
- TRIB3 (tribbles pseudokinase 3): Cotransfection of SIAH1 could withdraw up-regulation of TGF-beta signaling by TRB3, suggesting SIAH1-induced degradation of TRB3 represents a potential regulatory mechanism for TGF-beta signaling; PMID 18276110
- PKD1 (polycystin 1, transient receptor potential channel interacting): Furthermore, ubiquitination and degradation of PKD1-C are increased in the presence of Siah-1, and overexpression of Siah-1 protein promotes the degradation of polycystin-1 via the ubiquitin-proteasome pathway; PMID 15284290
- BAG1 (BAG cochaperone 1): PMID 22199232
- KHDRBS3 (KH RNA binding domain containing, signal transduction associated 3): Rodent T-STAR orthologues (also known as etoile or SLM2) were not targeted for degradation by SIAH1; PMID 15163637
- AFF1 (ALF transcription elongation factor 1): The underlying oncogenic mechanism involves the two E3 ubiquitin ligases SIAH1 and SIAH2, the N-terminal portion of AF4 and the protection of the AF4.MLL fusion protein against proteosomal degradation; PMID 15221006
- GRM5 (glutamate metabotropic receptor 5): PMID 22199232
- SNCAIP (synuclein alpha interacting protein): Siah-1 facilitated synphilin-1 degradation via the ubiquitin-proteasome pathway more efficiently than Parkin; PMID 14506261
- SNCA (synuclein alpha): Our findings suggest that Siah-1-mediated alpha-synuclein ubiquitination may play a critical role in Lewy body formation and PD pathogenesis; PMID 18065497
- HIPK2 (homeodomain interacting protein kinase 2): Degradation of HIPK2 by Siah1 was blocked by forced expression of either Mixed Lineage Kinase-3 or Epstein-Barr viral protein LMP-1, as well as by DNA damaging stimuli; PMID 19250734
- ELL (elongation factor for RNA polymerase II): Mechanistically, we show that p300-mediated site-specific acetylation increases, whereas HDAC3-mediated deacetylation decreases, ELL stability through polyubiquitylation by the E3 ubiquitin ligase Siah1; PMID 32152128
- DCC (DCC netrin 1 receptor): In the course of defining Siah-1 sequences required for DCC degradation, we found that Siah-1 is itself rapidly degraded via the proteasome pathway, and RING domain mutations stabilized the Siah-1 protein; PMID 9858595
- IFI27 (interferon alpha inducible protein 27): CacyBP/SIP inhibits the migration and invasion behaviors of glioblastoma cells through activating Siah1 mediated ubiquitination and degradation of cytoplasmic p27; PMID 29024247
- POU2AF1 (POU class 2 homeobox associating factor 1): Ubiquitinated; mediated by SIAH1 or SIAH2 and leading to its subsequent proteasomal degradation (Probable)
- HIF1A (hypoxia inducible factor 1 subunit alpha): Here, we explore the mechanism for HIF1alpha activation by LMP1 in nasopharyngeal epithelial cells: LMP1 up-regulates the level of Siah1 E3 ubiquitin ligase by enhancing its stability, which subsequently induces proteasomal degradation of prolyl HIF-hydroxylases 1 and 3 that normally mark HIF1alpha for degradation; PMID 17047048
- KIF22 (kinesin family member 22): Previously, we reported that SIAH-1 induces the degradation of Kid (KIF22), a chromokinesin protein implicated in the normal progression of mitosis and meiosis, by the ubiquitin proteasome pathway; PMID 20144232
- JADE1 (jade family PHD finger 1): PMID 23001567
- EGLN1 (egl-9 family hypoxia inducible factor 1): PMID 22199232
- S100A10 (S100 calcium binding protein A10): The E3 Ubiquitin Ligase Siah-1 Suppresses Avian Reovirus Infection by Targeting p10 for Degradation; PMID 29321312
- PLCE1 (phospholipase C epsilon 1): PMID 22199232
- ZEB1 (zinc finger E-box binding homeobox 1): The ubiquitin ligase Siah is a novel regulator of Zeb1 in breast cancer.; PMID 25528765
- ELL2 (elongation factor for RNA polymerase II 2): PMID 22199232
- XIAP (X-linked inhibitor of apoptosis): PMID 21185211
- EGLN3 (egl-9 family hypoxia inducible factor 3): PMID 17047048
- MAPRE3 (microtubule associated protein RP/EB family member 3): The ubiquitin-protein isopeptide ligase SIAH-1 facilitates EB3 polyubiquitination and subsequent proteasome-mediated degradation, whereas SIAH-1 knockdown increases EB3 stability and steady-state levels; PMID 19696028
